Regulon: Daci_3053 regulon
Organism: Variovorax paradoxus S110
Source: RegPrecise 3
Regulator type: Transcription factor
Size: 3 genes in 2 operons
Method: comparative genomics reconstruction; positions are relative to the first gene's start codon
Biological process: Glycolate utilization; Lactate utilization
Regulator family: GntR/Others
Regulator locus tag: Vapar_2905
Regulog: Daci_3053 - Comamonadaceae

Regulated operons:
Operon sgaA
  Sites: ATTTTGAATGCAAAAA at -102 (score 5.8); GTTTTGAATGCAAAAC at -36 (score 4.9)
  sgaA (Vapar_2906): Serine--glyoxylate aminotransferase (EC 2.6.1.45)
Operon Daci_3053-dld2
  Sites: GTTTTGCATTCAAAAC at -101 (score 4.9); TTTTTGCATTCAAAAT at -35 (score 5.8)
  Daci_3053 (Vapar_2905): Transcriptional regulator associated with tricarboxylic transport, GntR family
  dld2 (Vapar_2904): D-lactate dehydrogenase, alternative
